Organism: Homo sapiens

Function:
Binds the telomeric double-stranded 5'-TTAGGG-3' repeat and negatively regulates telomere length. Involved in the regulation of the mitotic spindle. Component of the shelterin complex (telosome) that is involved in the regulation of telomere length and protection. Shelterin associates with arrays of double-stranded 5'-TTAGGG-3' repeats added by telomerase and protects chromosome ends; without its protective activity, telomeres are no longer hidden from the DNA damage surveillance and chromosome ends are inappropriately processed by DNA repair pathways.

Enzyme or complex: TERF1 homodimer complex (Telomeric repeat-binding factor 1, TERF1, UniProt P54274)